Possible Homo sapiens genes, matched automatically to the figure's text: FADS2, FADS1, ADA

Caption: Omega 3 and Omega 6 metabolic pathway (from ).
Paper: Omega-3 and Omega-6 fatty acids and risk of psychotic outcomes in the ALSPAC birth cohort. A.D. Thompson, et al. Schizophr Res. 2020 Oct;224:108-115. PMC7738752, F1
Pathway figure: Omega 3 and Omega 6 metabolic pathway (from )
